ZNF614 (Homo sapiens): relations recorded in Comparative Toxicogenomics Database
Pathway Commons computed the links between genes from records about chemicals. Many just mean that two genes share a chemical or a treatment in the cited papers.

ZNF614 has its state changed by AQP7 [PMID 11972053, 32406909]; AQP9 [PMID 11972053, 19341753, 32406909]; AS3MT [PMID 28537708, 32406909]; CTSL [PMID 23968587, 32406909]; GSTO1 [PMID 16930657, 32406909]; PNP [PMID 12928150, 19248796, 32406909]; SLCO1B1 [PMID 16479312, 32406909].
ZNF614 is affected by CGP 52608 [PMID 28238834]; FR900359 [PMID 37730182]; aflatoxin B1 [PMID 20106945, 27153756]; aflatoxin M1 [PMID 30928695]; arsenite(3-) [PMID 32406909]; atrazine [PMID 22378314]; benzo[a]pyrene [PMID 20106945]; copper(II) sulfate [PMID 19549813]; cyclosporin A [PMID 20106945, 25562108]; dicrotophos [PMID 28302478]; doxorubicin [PMID 29803840]; formaldehyde [PMID 20655997]; methotrexate [PMID 17400583]; methylmercury chloride [PMID 28001369]; paracetamol [PMID 26690555]; perfluorohexanesulfonic acid [PMID 25812627]; perfluorononanoic acid [PMID 25812627]; perfluorooctane-1-sulfonic acid [PMID 25812627]; perfluorooctanoic acid [PMID 25812627]; sodium arsenite [PMID 34032870]; urethane [PMID 28818685]; valproic acid [PMID 23179753, 25979313, 27188386].
ZNF614 is in a complex with G3BP1; RORA.